KCNS2: pathway-derived functional interactions
Reactome functional interaction network. Organism: Homo sapiens.

- KCNS2 is functionally linked, without direction, to [same complex] KCNAB1, KCNAB2, KCNAB3.